Pathway figure: Schematic of the pathway leading to the activation of TSPO in astrocytes
Paper: Estradiol Modulates Translocator Protein (TSPO) and Steroid Acute Regulatory Protein (StAR) via Protein Kinase A (PKA) Signaling in Hypothalamic Astrocytes. Claire Chen, et al. Endocrinology. 2014 Aug;155(8):2976-2985. PMC4097996, F1
Possible Homo sapiens genes, matched automatically to the figure's text: PRKAR1B, PLCD3, PRKACG, PRKAR1A, PLCB4, PLCE1, PLCG1, PLCB3, PRKAR2B, PLCB1, PRKAR2A, PRKACA, PLCD1, GNAQ, PLCB2, PLCG2, PLCZ1, ADCY1, PLCD4, PRKACB, ESR1

Caption: A schematic of the pathway leading to the activation of TSPO in astrocytes. Estradiol activates ERα, transactivating mGluR1a and stimulating the release of internal stores of Ca2+ from IP3 receptor-sensitive stores. This [Ca2+]i activates AC1, generating cAMP to stimulate PKA, phosphorylating StAR and TSPO, and facilitating the import of cholesterol into the mitochondrion. Here, CYP11A1 cleaves the side chain producing pregnenolone, which is converted to progesterone by 3β-hydroxysteroid dehydrogenase either in the mitochondrion or the smooth endoplasmic reticulum. The inhibitors are listed below each step.
